Mechanism by which SLFN5 regulates BRCA progression
SLFN5 influences proliferation and apoptosis by upregulating PTEN transcription via ZEB1 and inhibits the purine metabolic pathway in breast cancer. Xuefeng Gu, et al. Am J Cancer Res. 2020;10(9):2832-2850. PMC7539779, F6

Schematic diagram of the mechanism by which SLFN5 regulates BRCA progression.

Candidate Homo sapiens genes, from OCR of the figure and alias matching: SLFN5, ZEB1, PTEN
Candidate Mus musculus genes, from OCR of the figure and alias matching: Slfn5, Zeb1, Pten
